Pathway figure: Proposed molecular functions for lncRNAs PICSAR and PRECSIT in cSCC
Paper: Long non-coding RNAs in cutaneous biology and keratinocyte carcinomas. Minna Piipponen, et al. Cell Mol Life Sci. 2020;77(22):4601-4614. PMC7599158, Fig. 3
Candidate Homo sapiens genes, from OCR of the figure and alias matching: EGFR, PRECSIT, PICSAR, MMP10, DUSP6, MMP1

Caption: Proposed molecular functions for lncRNAs PICSAR and PRECSIT in cSCC. a Expression of PICSAR is suppressed by the p38 signaling pathway. PICSAR promotes activity of ERK1/2 and cell proliferation by inhibiting expression of dual-specificity phosphatase DUSP6 in cSCC cells. In addition, PICSAR modulates cSCC cell adhesion and migration by regulating integrin expression on the cell surface. b Expression of PRECSIT is suppressed by functional p53 signaling, and elevated PRECSIT expression in response to p53 inactivation contributes to STAT3 activation, which in turn upregulates matrix metalloproteinases MMP-13, MMP-3, MMP-1, and MMP-10 in the MMP cluster in 11q22.3 and this way promotes proteolytic remodeling of extracellular matrix and basement membrane, and cSCC cell invasion
